RHEA:67648: dATP + H2O = 2'-deoxyadenosine + triphosphate + H(+)

Left side:
- dATP [dATP(4−)]: CHEBI:61404; formula C10H12N5O12P3, charge -4; SMILES Nc1ncnc2c1ncn2[C@H]1C[C@H](O)[C@@H](COP(=O)([O-])OP(=O)([O-])OP(=O)([O-])[O-])O1
- H2O [water]: CHEBI:15377; formula H2O, charge 0; SMILES O
Right side:
- 2'-deoxyadenosine: CHEBI:17256; formula C10H13N5O3, charge 0; SMILES Nc1ncnc2c1ncn2[C@H]1C[C@H](O)[C@@H](CO)O1
- triphosphate [triphosphate(5−)]: CHEBI:18036; formula O10P3, charge -5; SMILES O=P([O-])([O-])OP(=O)([O-])OP(=O)([O-])[O-]
- H(+) [hydron]: CHEBI:15378; formula H, charge 1; SMILES [H+]
Reaction SMILES (left to right): NC1=NC=NC2=C1N=CN2[C@H]1C[C@H](O)[C@@H](COP(=O)([O-])OP(=O)([O-])OP(=O)([O-])[O-])O1.[H]O[H]>>NC1=C2N=CN([C@H]3C[C@H](O)[C@@H](CO)O3)C2=NC=N1.O=P([O-])([O-])OP(=O)([O-])OP(=O)([O-])[O-].[H+]
Status: approved, chemically balanced.
Gene Ontology function: GO:0106375 deoxynucleoside triphosphate hydrolase activity
Specific form of: a 2'-deoxyribonucleoside 5'-triphosphate + H2O = a 2'-deoxyribonucleoside + triphosphate + H(+) (RHEA:46148)

Enzymes curated in Swiss-Prot (10 proteins, 10 organisms):
- Acinetobacter phage SH-Ab 15497: datZ, dATP triphosphohydrolase (A0A2H5BHG9; experimental; PMID:33926954)
- Cyanophage S-2L (Cyanobacteria phage S-2L): datZ, dATP triphosphohydrolase (A0A7U3TCA2; experimental; PMID:33893297, PMID:33926954)
- Homo sapiens (Human): SAMHD1, Deoxynucleoside triphosphate triphosphohydrolase SAMHD1 (Q9Y3Z3; physiological direction left-to-right; experimental; PMID:22056990, PMID:22069334, PMID:23601106, PMID:24141705, PMID:24217394, PMID:26294762, PMID:26431200, PMID:29379009, PMID:29610582, PMID:29670289, PMID:31291580)
- Mus musculus (Mouse): Samhd1, Deoxynucleoside triphosphate triphosphohydrolase SAMHD1 (Q60710; physiological direction left-to-right; experimental; PMID:29379009, PMID:31548683)
- Salmonella phage PMBT28: datZ, dATP triphosphohydrolase (A0A2L0V156; experimental; PMID:33926954)
- Bos taurus (Bovine): SAMHD1, Deoxynucleoside triphosphate triphosphohydrolase SAMHD1 (Q0VCA5; physiological direction left-to-right; by similarity)
- Danio rerio (Zebrafish) (Brachydanio rerio): samhd1, Deoxynucleoside triphosphate triphosphohydrolase SAMHD1 (Q502K2; physiological direction left-to-right; by similarity)
- Gallus gallus (Chicken): SAMHD1, Deoxynucleoside triphosphate triphosphohydrolase SAMHD1 (Q5ZJL9; physiological direction left-to-right; by similarity)
- Vibrio phage phiVC8: datZ, dATP triphosphohydrolase (G3FFN4; by similarity)
- Xenopus laevis (African clawed frog): samhd1, Deoxynucleoside triphosphate triphosphohydrolase SAMHD1 (Q6INN8; physiological direction left-to-right; by similarity)

Literature: PMID:26294762, PMID:33926954, PMID:22069334
